Glycan: (GalNAc)2 (GlcNAc)4 (LFuc)1 (Man)3 (Neu5Ac)2 (Asn)1
KEGG glycan G11453

## Properties
  Mass: 2434.3 (Asn)
  Composition: (GalNAc)2 (GlcNAc)4 (LFuc)1 (Man)3 (Neu5Ac)2 (Asn)1

## Cross-references
  CCSD
  GlyTouCan: G89941FZ
  JCGGDB: JCGG-STR030021

## References
  Dell A et al. Structural analysis of the oligosaccharides derived from glycodelin, a human glycoprotein with potent immunosuppressive and contraceptive activities. J Biol Chem 270:24116-26 (1995) PMID:7592613
